Organism: Homo sapiens

Regulation collected from pathway and interaction resources:
- Binding partners, no direction known: RBPMS2 [HuRI, IntAct; PMID 32296183]

Intercellular roles and location: intracellular

Target: FOXD4L1
Identifier: Q9NU39
Protein name: Forkhead box protein D4-like 1